Sh3tc2 (MGI:MGI:2444417)
GO-CAM causal activity model. Organism: Mus musculus.

Annotated activities:
- Sh3tc2 acts causally upstream of or within regulation of ERBB signaling pathway [PMID 23553667]
- Sh3tc2 acts causally upstream of or within regulation of intracellular protein transport [PMID 23553667]
- Sh3tc2 acts causally upstream of or within myelination in peripheral nervous system [PMID 23553667]
- Sh3tc2 acts causally upstream of or within peripheral nervous system myelin maintenance [PMID 19805030]
- Sh3tc2 has protein binding; input Erbb2 [PMID 23553667]
Other statements:
- PR:000028845 (located in plasma membrane) [PMID 19805030]
- PR:000045374 (located in not plasma membrane) [PMID 19805030]
- Sh3tc2 (located in cytoplasmic vesicle) [PMID 23553667]
- Sh3tc2 (located in plasma membrane) [PMID 23553667]
- Sh3tc2 (located in recycling endosome) [PMID 19805030]